CMP-5'-3-(N-acetyl-N-hydroxy)aminopropylphosphonate (cpd32978) in ModelSEED biochemistry

formula C14H22N4O12P2, charge -2, mass 500.295; SMILES CC(=O)N(O)CCCP(=O)([O-])OP(=O)([O-])OC[C@H]1O[C@@H](n2ccc(N)nc2=O)[C@H](O)[C@@H]1O; InChIKey HITZUCVQZISFQN-OJAKKHQRSA-L

Synonyms: CMP-5'-FR-900098

MetaCyc CPD-15968

Formed in:
- Acetyl-CoA + CMP-5'-N-hydroxy-3-(aminopropyl)phosphonate <=> CoA + CMP-5'-3-(N-acetyl-N-hydroxy)aminopropylphosphonate (rxn45046)
Consumed in:
- H2O + CMP-5'-3-(N-acetyl-N-hydroxy)aminopropylphosphonate => CMP + H+ + FR 900098 (rxn42681)